MNXR186795: reaction in the MetaNetX namespace

Reaction: Reduced flavin + O2 + 11-hydroxysugiol = Flavin + 11,20-dihydroxysugiol + H2O
Not balanced or not checked.
Compounds:
- Reduced flavin (MNXM728242; seedM:cpd21035), C12H11N4O2*, charge 0, SMILES [*]N1C2=CC(C)=C(C)C=C2NC2C(=O)NC(=O)N=C21
- O2 (MNXM735438; chebi:15379), O2, charge 0, SMILES O=O
- 11-hydroxysugiol (MNXM745658; chebi:138962), C20H28O3, charge 0, SMILES CC(C)C1=CC2=C(C(O)=C1O)[C@@]1(C)CCCC(C)(C)[C@@H]1CC2=O
- Flavin (MNXM729101; seedM:cpd11630), C12H9N4O2*, charge 0, SMILES [*]N1C2=CC(C)=C(C)C=C2N=C2C(=O)NC(=O)N=C21
- 11,20-dihydroxysugiol (MNXM745659; chebi:138963), C20H28O4, charge 0, SMILES CC(C)C1=CC2=C(C(O)=C1O)[C@@]1(CO)CCCC(C)(C)[C@@H]1CC2=O
- H2O (WATER; mnx:WATER), H2O, charge 0, SMILES [H]O[H]

The same reaction in each source database:
- ModelSEED rxn46299: O2 + Reduced flavin + 11-hydroxysugiol = H2O + H+ + Flavin + 11,20-dihydroxysugiol
